Simplified signaling pathway for vasopressin-mediated sodium-chloride cotransporter (NCC) regulation in distal convoluted tubule (DCT) cells
From Molecules to Mechanisms: Functional Proteomics and Its Application to Renal Tubule Physiology. Markus M. Rinschen, et al. Physiol Rev. 2018 Oct 1;98(4):2571-2606. PMC6335097, F9

Simplified signaling pathway for vasopressin-mediated sodium-chloride cotransporter (NCC) regulation in distal convoluted tubule (DCT) cells. Vasopressin stimulation of DCT cells activates the cAMP, Ca-calmodulin/CAMKK, and phosphatidylinositol 3-kinase (PI3K) second-messenger pathways, which subsequently activate PKA, SGK1, and Akt kinases. Final major effectors of NCC activity are WNK/SPAK/OSR (which phosphorylate NCC) and NEDD4L (which ubiquitinates NCC). Solid black lines represent pathways supported by experimental results for NCC phosphorylation in the presence of specific kinase inhibitors. Dashed lines represent effectors deduced from experiments with other stimuli such as aldosterone. Solid black and dashed gray lines designate stimulatory phosphorylation of NCC, whereas red dashed lines denote inhibitory regulation of NEDD4L, resulting in increased abundance and overall activity of NCC. V2R, vasopressin receptor 2.

Possible Homo sapiens genes, matched automatically to the figure's text: NEDD4L, SGK1, OSR1
